Cannabinoid receptor 2   CNR2 (Cannabinoid receptor 2, CNR2, UniProt P34972)

Organism: Homo sapiens

Reactions it takes part in:
Anandamide => Cannabinoid receptor 2   CNR2
Ibuprofen => Cannabinoid receptor 2   CNR2
Ibuprofen => [Cannabinoid receptor 2   CNR2:Ibuprofen]
Anandamide => [Cannabinoid receptor 2   CNR2:Ibuprofen]

Function:
Heterotrimeric G protein-coupled receptor for endocannabinoid 2-arachidonoylglycerol mediating inhibition of adenylate cyclase. May function in inflammatory response, nociceptive transmission and bone homeostasis.